# RXRB-THRB complex

Organism: Homo sapiens
Source: CORUM
Purification: pull down; electrophoretic mobility shift assay
Reference: PMID 9346901

Retinoids bind to six distinct nuclear receptors in mammals, altering the transcriptional activity of these transcription factors from repressors to activators of gene expression. The retinoic acid receptors (RARs) and retinoid X receptors mediate both the organismal and cellular effects of intracellular retinoic acids.

Subunits (2):
- RXRB (retinoid X receptor beta): Retinoic acid receptor RXR-beta; 1 copies
- THRB (thyroid hormone receptor beta): Thyroid hormone receptor beta; 1 copies

Functions: regulation of DNA-templated transcription; cellular response to hormone stimulus; cellular response to retinoic acid; cellular response to thyroid hormone stimulus
Drugs: Using reporter gene assays in CV-1 cells it was shown that liothyronine (T3) increases transcription of the RXRB-THRB complex (PMID: 1662118).
